cyclobarbital
Mus musculus, Comparative Toxicogenomics Database, MeSH C084639

Cyclobarbital results in increased expression of mRNA:
- Cyp1a2 (PMID 10064569)
